The Transport and Golgi Organization Protein 2 (TANGO) Family (TC 9.B.467)
============================================================

Transporter Classification Database family. Class 9: Incompletely Characterized Transport Systems; subclass 9.B: Putative transport proteins.

The Transport and Golgi Organization Protein 2 (TANGO) Family Loss of TANGO2 in humans precipitates metabolic crises during periods of heightened energy demand, such as fasting, infections, or high fever. TANGO2 has been implicated in various functions, including lipid metabolism and heme transport. It localizes to the mitochondrial lumen via a structural region containing LIL residues. Mutations in these LIL residues cause TANGO2 to relocate to the periphery of lipid droplets. Purified TANGO2 binds acyl-coenzyme A, and mutations in the highly conserved NRDE sequence of TANGO2 inhibit this binding (Lujan et al. 2025).